superpathway of thiosulfate metabolism (Desulfovibrio sulfodismutans) (MetaCyc pathway)

5 reactions in ModelSEED biochemistry, ordered through shared intermediates.

1. H2S2O3 + 2 Thiols <=> H+ + Sulfite + H2S + Disulfides
  thiosulfate-thiol sulfurtransferase, rxn24684; EC 2.8.1.3
2. AMP + 2 H+ + Sulfite + Acceptor <=> APS + Donor-H2
  adenylyl-sulfate reductase, rxn19074; EC 1.8.99.2
3. PPi + APS => ATP + Sulfate + H+
  ATP:sulfate adenylyltransferase, rxn00379; EC 2.7.7.4; dG'0 -11.3 +/- 0.5 kcal/mol (openTECR)
4. H2S + 2 ETR-Quinones + DsrC-L-Cysteine <=> 2 ETR-Quinols + DsrC-trisulfides
  unnamed reaction, rxn40961; EC 1.8.5.M1
5. 3 H2O + Acceptor + DsrC-trisulfides <=> 2 H+ + Sulfite + Donor-H2 + DsrC-L-Cysteine
  unnamed reaction, rxn47581

Classes: Sulfur Disproportionation; Sulfite Oxidation; Sulfur Compound Metabolism; Inorganic Nutrient Metabolism; Generation of Precursor Metabolite and Energy; Degradation/Utilization/Assimilation

Contains: dissimilatory sulfate reduction I (to hydrogen sufide)); sulfite oxidation III; thiosulfate disproportionation I (thiol-dependent)